conserved hypothetical protein (PA4606); also called cstA

Organism: Pseudomonas aeruginosa PAO1
Location: Cytoplasmic Membrane
General function: cellular response to starvation

Gene Ontology:
Component: membrane
Process: cellular response to starvation